Reaction: L-alanine + L-cysteine + L-arginine = Alanyl-Arginyl-Cysteine + 2 H2O
Mass and charge balanced.
Compounds:
- L-alanine (MNXM1105732; chebi:57972), C3H7NO2, charge 0, SMILES C[C@H]([NH3+])C(=O)[O-]
- L-cysteine (MNXM738068; chebi:35235), C3H7NO2S, charge 0, SMILES [NH3+][C@@H](CS)C(=O)[O-]
- L-arginine (MNXM739527; chebi:32682), C6H15N4O2, charge 1, SMILES NC(=[NH2+])NCCC[C@H]([NH3+])C(=O)[O-]
- Alanyl-Arginyl-Cysteine (MNXM744598; biggM:alaargcys), C12H25N6O4S, charge 1, SMILES CC([NH3+])C(=O)NC(CCCNC(N)=[NH2+])C(=O)NC(CS)C(=O)[O-]
- H2O (WATER; mnx:WATER), H2O, charge 0, SMILES [H]O[H]

The same reaction in each source database:
- BiGG: L-Alanine + L-Arginine + L-Cysteine = 2 H2O H2O + Alanyl-Arginyl-Cysteine
- VMH: 2 Water + Alanyl-Arginyl-Cysteine => L-alanine + L-cysteine + L-arginine

Names: Metabolism (Formation/Degradation) of AlaArgCys

Source identifiers: BiGG ALAARGCYSr, VMH ALAARGCYSr
MetaNetX MNXR154522
